UDP-glucose:phenol beta-D-glucosyltransferase
KEGG reaction R01240

Equation:
UDP-glucose + Phenol <=> UDP + Aryl beta-D-glucoside

Compounds:
UDP (C00015, C9H14N2O12P2)
UDP-glucose (C00029, C15H24N2O17P2)
Aryl beta-D-glucoside (C03097, C12H16O6)
Phenol (C15584, C6H6O)

Substrate-product pairs:
UDP / UDP-glucose (RC00005)
Aryl beta-D-glucoside / Phenol (RC00171)

Enzymes:
phenol beta-glucosyltransferase (EC 2.4.1.35)

Comment:
general reaction
